PCDHA3 (protocadherin alpha 3)
Signalling relations curated in SPIKE. Organism: Homo sapiens.

- Interacts with: CRK [PMID 17474147]